MNXR181254: alcohol dehydrogenase [NAD(P)+]

Reaction: H(+) (MNXM1) + NADPH (MNXM738702) + (11R)-dihydroartemisinic aldehyde (MNXM9378) = NADP(+) (MNXM5) + (3S,6E)-nerolidol (MNXM735062)
Mass and charge balanced.
EC numbers: 1.1.1.71 (alcohol dehydrogenase [NAD(P)(+)])

The same reaction in each source database:
- ModelSEED rxn35918 (alcohol dehydrogenase [NAD(P)+]; ALCOHOL-DEHYDROGENASE-NADP+-RXN.c.metaexp.CPD-12568_CPD-7558_NADP_NADPH; alcohol dehydrogenase [NAD(P)]; alcohol:NAD(P)+ oxidoreductase; aldehyde reductase (NADPH/NADH); retinal reductase): NADP + Nerolidol = NADPH + H+ + (11R)-dihydroartemisinic aldehyde
